Pathway: Toxoplasmosis
KEGG reference pathway map05145
Class: Human Diseases > Infectious disease: parasitic

Toxoplasma gondii is an obligate intracellular parasite that is prevalent worldwide. The tachyzoite form acquired by oral ingestion downmodulates proinflammatory signaling pathways via various mechanisms. During early infection, nuclear translocation of NFkB is temporally blocked and p38 MAPK phosphorylation is prevented, suppressing IL-12 production. Another pathway for IL-12 induction occurs through CCR5 dependent pathway, but parasitic induction of an eicosanoid LXA4 contributes to the downregulation of IL-12. Direct activation of STAT3 by the parasite enhance anti-inflammatory function of IL-10 and TGF beta. T. gondii can cause lifelong chronic infection by establishing an anti-apoptotic environment through induction of bcl-2 or IAPs and by redirecting LDL-mediated cholesterol transport to scavenge nutrients from the host.

Interactions and regulation
  Key: -> activation, -| inhibition, => induced expression, =| repressed expression, --- binding, -+- dissociation, ..> indirect effect, -/- lost interaction, ... state change.
  IFNG --- IFNGR1/IFNGR2
  IFNGR1/IFNGR2 --- JAK1/JAK2
  JAK1/JAK2 -> STAT1 (phosphorylation)
  STAT1 -> CIITA
  STAT1 => IRGM; IGTP; NOS2
  CIITA => MHC2
  PFNL -> TLR11
  TLR11 -> MYD88
  MYD88 -> IRAK1/IRAK4
  IRAK1/IRAK4 -> TRAF6
  TRAF6 -> the complex of MAP3K7IP1/MAP3K7IP2 + MAP3K7
  LY96 --- TLR4
  TLR4 -> MYD88
  SOCS1 -| JAK1/JAK2 (binding/association)
  LAMC1 group (LAMC1, LAMB1, LAMA1_2, LAMA3_5, LAMA4, LAMB2, LAMB3, LAMB4, LAMC2, LAMC3) --- ITGA6/ITGB1
  HSPA1_6_8 --- TLR2
  TLR2 -> MYD88
  MAP3K7 -> MAP2K3/MAP2K6; IKBKA/IKBKB/IKBKG (phosphorylation)
  MAP3K7 -> JNK; ERK (phosphorylation, indirect effect)
  MAP2K3/MAP2K6 -> P38 (phosphorylation)
  IKBKA/IKBKB/IKBKG phosphorylates NFKBIA/NFKBIB
  NFKBIA/NFKBIB -+- NFKB1/RELA
  NFKB1/RELA => NOS2; IL12A/IL12B; TNF; BCL2/BCL2L1; BIRC2_3/XIAP/BIRC7_8
  Calcium cation is linked to CPK (relation type not given)
  BIRC2_3/XIAP/BIRC7_8 -| CASP9; CASP3
  CASP9 -> CASP3
  TNF --- TNFRSF1A
  TNFRSF1A -> CASP8 (indirect effect)
  CASP8 -> CASP3
  TNFSF5 --- TNFRSF5
  TNFRSF5 => IL12A/IL12B (indirect effect)
  GNAI/GNAO -> PIK3CG/PIK3R5_6 (indirect effect)
  PIK3CG/PIK3R5_6 -> PDPK1 via Phosphatidylinositol-3,4,5-trisphosphate
  PDPK1 -> AKT (phosphorylation)
  AKT -| BAD (phosphorylation)
  CYC -> CASP9
  PPIF -> CCR5
  CCR5 -> GNAI/GNAO
  GNAI/GNAO => IL12A/IL12B (indirect effect)
  ROP16 -> STAT3 (phosphorylation, indirect effect)
  STAT3 =| IL12A/IL12B (indirect effect)
  ALOX5 is linked to Lipoxin A4 (relation type not given)
  IL10 --- IL10RA/IL10RB
  IL10RA/IL10RB --- JAK1/TYK2
  JAK1/TYK2 -> STAT3 (phosphorylation)

Orthologs on the map
  arachidonate 5-lipoxygenase (ALOX5, K00461) [EC 1.13.11.34]: human ALOX5
  Bcl-2-antagonist of cell death (BAD, K02158): human BAD
  apoptosis regulator Bcl-2 (BCL2, K02161): human BCL2
  caspase 3 (CASP3, K02187) [EC 3.4.22.56]: human CASP3
  nuclear factor NF-kappa-B p105 subunit (NFKB1, K02580): human NFKB1
  NF-kappa-B inhibitor beta (NFKBIB, K02581): human NFKBIB
  tumor necrosis factor superfamily, member 2 (TNF, TNFA, K03156): human TNF
  tumor necrosis factor receptor superfamily member 1A (TNFRSF1A, TNFR1, K03158): human TNFRSF1A
  tumor necrosis factor receptor superfamily member 5 (TNFRSF5, CD40, K03160): human CD40
  tumor necrosis factor ligand superfamily member 5 (TNFSF5, CD40L, K03161): human CD40LG
  TNF receptor-associated factor 6 (TRAF6, K03175) [EC 2.3.2.27]: human TRAF6
  heat shock 70kDa protein 1/6/8 (HSPA1_6_8, K03283): human HSPA1A, HSPA1B, HSPA1L, HSPA2, HSPA6, HSPA8; budding yeast SSA1, SSA3, SSB1, SSA4, SSA2, SSB2
  C-C chemokine receptor type 5 (CCR5, CD195, K04180): human CCR5
  mitogen-activated protein kinase 1/3 (ERK, MAPK1_3, K04371) [EC 2.7.11.24]: human MAPK1, MAPK3; budding yeast FUS3, KSS1
  caspase 8 (CASP8, K04398) [EC 3.4.22.61]: human CASP8
  caspase 9 (CASP9, K04399) [EC 3.4.22.62]: human CASP9
  TAK1-binding protein 1 (MAP3K7IP1, TAB1, K04403): human TAB1
  TAK1-binding protein 2 (MAP3K7IP2, TAB2, K04404): human TAB2
  mitogen-activated protein kinase kinase kinase 7 (MAP3K7, TAK1, K04427) [EC 2.7.11.25]: human MAP3K7
  mitogen-activated protein kinase kinase 3 (MAP2K3, MKK3, K04432) [EC 2.7.12.2]: human MAP2K3
  mitogen-activated protein kinase kinase 6 (MAP2K6, MKK6, K04433) [EC 2.7.12.2]: human MAP2K6
  mitogen-activated protein kinase 8/9/10 (c-Jun N-terminal kinase) (JNK, K04440) [EC 2.7.11.24]: human MAPK8, MAPK9, MAPK10
  p38 MAP kinase (P38, K04441) [EC 2.7.11.24]: human MAPK14, MAPK11, MAPK13, MAPK12; budding yeast HOG1
  Janus kinase 2 (JAK2, K04447) [EC 2.7.10.2]: human JAK2
  RAC serine/threonine-protein kinase (AKT, K04456) [EC 2.7.11.1]: human AKT3, AKT1, AKT2
  inhibitor of nuclear factor kappa-B kinase subunit alpha (IKBKA, IKKA, K04467) [EC 2.7.11.10]: human CHUK
  guanine nucleotide-binding protein G(o) subunit alpha (GNAO, G-ALPHA-O, K04534): human GNAO1
  Bcl-2-like 1 (apoptosis regulator Bcl-X) (BCL2L1, bcl-xL, K04570): human BCL2L1
  guanine nucleotide-binding protein G(i) subunit alpha (GNAI, K04630): human GNAI1, GNAI2, GNAI3; budding yeast GPA2
  interferon gamma (IFNG, K04687): human IFNG
  signal transducer and activator of transcription 3 (STAT3, K04692): human STAT3
  suppressor of cytokine signaling 1 (SOCS1, JAB, K04694): human SOCS1
  E3 ubiquitin-protein ligase XIAP (XIAP, BIRC4, K04725) [EC 2.3.2.27]: human XIAP
  myeloid differentiation primary response protein MyD88 (MYD88, K04729): human MYD88
  interleukin-1 receptor-associated kinase 1 (IRAK1, K04730) [EC 2.7.11.1]: human IRAK1
  interleukin-1 receptor-associated kinase 4 (IRAK4, K04733) [EC 2.7.11.1]: human IRAK4
  NF-kappa-B inhibitor alpha (NFKBIA, K04734): human NFKBIA
  transcription factor p65 (RELA, K04735): human RELA
  interferon gamma receptor 1 (IFNGR1, CD119, K05132): human IFNGR1
  interferon gamma receptor 2 (IFNGR2, K05133): human IFNGR2
  interleukin 10 receptor alpha (IL10RA, CD210A, K05134): human IL10RA
  interleukin 10 receptor beta (IL10RB, CD210B, K05135): human IL10RB
  lymphocyte antigen 96 (LY96, MD-2, K05400): human LY96
  interleukin 12A (IL12A, K05406): human IL12A
  interleukin 12B (IL12B, K05425): human IL12B
  interleukin 10 (IL10, CSIF, K05443): human IL10
  laminin, gamma 1 (LAMC1, K05635): human LAMC1
  laminin, beta 1 (LAMB1, K05636): human LAMB1
  laminin, alpha 1/2 (LAMA1_2, K05637): human LAMA1, LAMA2
  integrin beta 1 (ITGB1, CD29, K05719): human ITGB1
  laminin, alpha 3/5 (LAMA3_5, K06240): human LAMA3, LAMA5
  laminin, alpha 4 (LAMA4, K06241): human LAMA4
  laminin, beta 2 (LAMB2, K06243): human LAMB2
  laminin, beta 3 (LAMB3, K06244): human LAMB3
  laminin, beta 4 (LAMB4, K06245): human LAMB4
  laminin, gamma 2 (LAMC2, K06246): human LAMC2
  laminin, gamma 3 (LAMC3, K06247): human LAMC3
  3-phosphoinositide dependent protein kinase-1 (PDPK1, K06276) [EC 2.7.11.1]: human PDPK1; budding yeast PKH3, PKH1, PKH2
  integrin alpha 6 (ITGA6, CD49f, K06485): human ITGA6
  MHC class II antigen (MHC2, K06752): human 100507709, 100507714, 100509457, 101060835, HLA-DMA, HLA-DMB, HLA-DOA, HLA-DOB, HLA-DPA1, HLA-DPB1, HLA-DQA1, HLA-DQA2, HLA-DQB1, HLA-DQB2, HLA-DRA, HLA-DRB1, HLA-DRB3, HLA-DRB4, HLA-DRB5
  inhibitor of nuclear factor kappa-B kinase subunit beta (IKBKB, IKKB, K07209) [EC 2.7.11.10]: human IKBKB
  inhibitor of nuclear factor kappa-B kinase subunit gamma (IKBKG, IKKG, K07210): human IKBKG
  MHC class II transactivator (CIITA, K08060) [EC 2.7.11.1]: human CIITA
  cytochrome c (CYC, K08738): human CYCS; budding yeast CYC7, CYC1
  peptidyl-prolyl isomerase F (cyclophilin D) (PPIF, K09565) [EC 5.2.1.8]: human PPIF
  toll-like receptor 2 (TLR2, CD282, K10159): human TLR2
  toll-like receptor 4 (TLR4, CD284, K10160): human TLR4
  Janus kinase 1 (JAK1, K11217) [EC 2.7.10.2]: human JAK1
  non-receptor tyrosine-protein kinase TYK2 (TYK2, K11219) [EC 2.7.10.2]: human TYK2
  signal transducer and activator of transcription 1 (STAT1, K11220): human STAT1
  low-density lipoprotein receptor (LDLR, K12473): human LDLR
  nitric-oxide synthase, inducible (NOS2, K13241) [EC 1.14.13.39]: human NOS2
  transforming growth factor beta-1 (TGFB1, K13375): human TGFB1
  transforming growth factor beta-2 (TGFB2, K13376): human TGFB2
  transforming growth factor beta-3 (TGFB3, K13377): human TGFB3
  calcium-dependent protein kinase (CPK, K13412) [EC 2.7.11.1]
  apical merozoite antigen 1 (AMA-1, K13845)
  immunity-related GTPase family M protein (IRGM, LRG47, K14139) [EC 3.6.5.-]: human IRGM
  interferon gamma induced GTPase (IGTP, K14140)
  profilin-like protein (PFNL, K14141)
  toll-like receptor 11 (TLR11, K14142)
  major surface antigen (SAG, K14143)
  microneme protein (MIC3, K14144)
  rhoptry neck protein 2 (RON2, K14145)
  rhoptry neck protein 4 (RON4, K14146)
  dense granule protein 7 (GRA7, K14147)
  rhoptry protein 2 (ROP2, K14148)
  dense granule protein 3 (GRA3, K14149)
  dense granule protein 5 (GRA5, K14150)
  rhoptry protein 16 (ROP16, K14151)
  baculoviral IAP repeat-containing protein 2/3 (BIRC2_3, K16060): human BIRC2, BIRC3
  baculoviral IAP repeat-containing protein 7/8 (BIRC7_8, K16061): human BIRC8, BIRC7
  phosphatidylinositol-4,5-bisphosphate 3-kinase catalytic subunit gamma (PIK3CG, K21289) [EC 2.7.1.153]: human PIK3CG
  phosphoinositide-3-kinase regulatory subunit 5/6 (PIK3R5_6, K21290): human PIK3R6, PIK3R5
  protein phosphatase (PP2CHN, K23534) [EC 3.1.3.16]

Compounds
  Calcium cation (C00076)
  Phosphatidylinositol-3,4,5-trisphosphate (C05981)
  Lipoxin A4 (C06314)

Diseases
  Toxoplasmosis (H00435)

Related pathways
  Arachidonic acid metabolism (map00590)
  MAPK signaling pathway (map04010)
  Endocytosis (map04144)
  Apoptosis (map04210)
  Toll-like receptor signaling pathway (map04620)
  JAK-STAT signaling pathway (map04630)

References
  Denkers EY and Butcher BA. Sabotage and exploitation in macrophages parasitized by intracellular protozoans. Trends Parasitol 21:35-41 (2005) doi:10.1016/j.pt.2004.10.004
  Denkers EY. From cells to signaling cascades: manipulation of innate immunity by Toxoplasma gondii. FEMS Immunol Med Microbiol 39:193-203 (2003) doi:10.1016/S0928-8244(03)00279-7
  Pollard AM et al. The role of specific Toxoplasma gondii molecules in manipulation of innate immunity. Trends Parasitol 25:491-4 (2009) doi:10.1016/j.pt.2009.07.009
  Leng J et al. Dysregulation of macrophage signal transduction by Toxoplasma gondii: past progress and recent advances. Parasite Immunol 31:717-28 (2009) doi:10.1111/j.1365-3024.2009.01122.x
  Miller CM et al. The immunobiology of the innate response to Toxoplasma gondii. Int J Parasitol 39:23-39 (2009) doi:10.1016/j.ijpara.2008.08.002
  Denkers EY et al. In the belly of the beast: subversion of macrophage proinflammatory signalling cascades during Toxoplasma gondii infection. Cell Microbiol 5:75-83 (2003) doi:10.1046/j.1462-5822.2003.00258.x
  Gazzinelli RT and Denkers EY. Protozoan encounters with Toll-like receptor signalling pathways: implications for host parasitism. Nat Rev Immunol 6:895-906 (2006) doi:10.1038/nri1978
  Lang C et al. Subversion of innate and adaptive immune responses by Toxoplasma gondii. Parasitol Res 100:191-203 (2007) doi:10.1007/s00436-006-0306-9
  Blader IJ and Saeij JP. Communication between Toxoplasma gondii and its host: impact on parasite growth, development, immune evasion, and virulence. APMIS 117:458-76 (2009) doi:10.1111/j.1600-0463.2009.02453.x
  Boothroyd JC and Dubremetz JF. Kiss and spit: the dual roles of Toxoplasma rhoptries. Nat Rev Microbiol 6:79-88 (2008) doi:10.1038/nrmicro1800
  Denkers EY et al. Manipulation of mitogen-activated protein kinase/nuclear factor-kappaB-signaling cascades during intracellular Toxoplasma gondii infection. Immunol Rev 201:191-205 (2004) doi:10.1111/j.0105-2896.2004.00180.x
  Yarovinsky F. Toll-like receptors and their role in host resistance to Toxoplasma gondii. Immunol Lett 119:17-21 (2008) doi:10.1016/j.imlet.2008.05.007
  Coppens I and Joiner KA. Parasitehost cell interactions in toxoplasmosis: new avenues for intervention? Expert Rev Mol Med 2001:1-20 (2001) doi:10.1017/S1462399401002277
  Aliberti J and Sher A. Role of G-protein-coupled signaling in the induction and regulation of dendritic cell function by Toxoplasma gondii. Microbes Infect 4:991-7 (2002) doi:10.1016/S1286-4579(02)01618-0
  Sher A et al. Induction and regulation of IL-12-dependent host resistance to Toxoplasma gondii. Immunol Res 27:521-8 (2003) doi:10.1385/IR:27:2-3:521
  Bonhomme A et al. Signaling during the invasion of host cells by Toxoplasma gondii. FEMS Microbiol Rev 23:551-61 (1999) doi:10.1111/j.1574-6976.1999.tb00413.x
  Laliberte J and Carruthers VB. Host cell manipulation by the human pathogen Toxoplasma gondii. Cell Mol Life Sci 65:1900-15 (2008) doi:10.1007/s00018-008-7556-x
  Bogdan C and Rollinghoff M. How do protozoan parasites survive inside macrophages? Parasitol Today 15:22-8 (1999) doi:10.1016/S0169-4758(98)01362-3
  Molestina RE and Sinai AP. Host and parasite-derived IKK activities direct distinct temporal phases of NF-kappaB activation and target gene expression following Toxoplasma gondii infection. J Cell Sci 118:5785-96 (2005) doi:10.1242/jcs.02709
  PubMed ids linked to this entry: 10234174, 10525166, 12106793, 12580944, 12857995, 14642303, 14987366, 15361242, 15639739, 16339966, 17024357, 17110955, 18059289, 18327664, 18617274, 18775432, 19400868, 19744886, 19891610
